An enzyme

Reaction
Hydrolysis of proteins, including fibronectin, type IV collagen and nucleolin. Preferential cleavage: -Arg!, -Lys! >> -Phe! in small molecule substrates

Name of this enzyme: granzyme A
EC 3.4.21.78
Class: Hydrolases > Acting on peptide bonds (peptidases) > Serine endopeptidases
Also called: CTLA3; HuTPS; T-cell associated protease 1; cytotoxic T lymphocyte serine protease; TSP-1; T-cell derived serine proteinase

Comment
From cytotoxic T lymphocyte granules. In peptidase family S1 (trypsin family). The human enzyme does not cleave Phe!-

Orthologs
granzyme A (GZMA, K01352): human GZMA

History
EC 3.4.21.78 created 1993

References
Simon MM et al. Purification and characterization of a T cell specific serine proteinase (TSP-1) from cloned cytolytic T lymphocytes. EMBO J 5:3267-74 (1986) PMID:3545816
Gershenfeld HK et al. Cloning and chromosomal assignment of a human cDNA encoding a T cell- and natural killer cell-specific trypsin-like serine protease. Proc Natl Acad Sci U S A 85:1184-8 (1988) PMID:3257574
Odake S et al. Human and murine cytotoxic T lymphocyte serine proteases: subsite mapping with peptide thioester substrates and inhibition of enzyme activity and cytolysis by isocoumarins. Biochemistry 30:2217-27 (1991) PMID:1998680
